MRPS18A (Homo sapiens): relations recorded in Comparative Toxicogenomics Database

MRPS18A is affected by (-)-epigallocatechin 3-gallate [PMID 22079256]; 17beta-hydroxy-5alpha-androstan-3-one [PMID 29581250]; 5-aza-2'-deoxycytidine [PMID 17908484]; Bisphenol B [PMID 34186270]; Lactic Acid [PMID 30851411]; N(alpha)-methyl-L-tryptophan [PMID 31054353]; atrazine [PMID 22378314, 25929836]; benzo[a]pyrene [PMID 27901495]; bisphenol F [PMID 34186270]; butanal [PMID 30002397]; cobalt dichloride [PMID 19376846]; cylindrospermopsin [PMID 24921660]; doxorubicin [PMID 16404146]; heptanal [PMID 30002397]; hexanal [PMID 30002397]; hydralazine [PMID 17183730]; isotretinoin [PMID 20436886]; lipopolysaccharide [PMID 31059760]; nonanal [PMID 30002397]; octanal [PMID 30002397]; ozone [PMID 35430440]; paracetamol [PMID 31059760, 33387578]; pentanal [PMID 30002397]; perfluorooctane-1-sulfonic acid [PMID 27153767]; potassium chromate [PMID 22079256].
MRPS18A is affected by propanal [PMID 30002397]; ribonucleotide; valproic acid [PMID 17183730].